Transcription factor: MITF (melanocyte inducing transcription factor)
Species: Homo sapiens
Database: TRRUST v2
Content: regulatory links found by sentence-based text mining and checked by hand

Activated targets (15):
- ACP5 (acid phosphatase 5, tartrate resistant): PMID 11481336, 15737031
- BEST1 (bestrophin 1): PMID 14982938, 20530484
- CTSK (cathepsin K): PMID 21602817
- DCT (dopachrome tautomerase): PMID 15892717
- FOS (Fos proto-oncogene, AP-1 transcription factor subunit): PMID 14737107
- GPNMB (glycoprotein nmb): PMID 18983539
- HIF1A (hypoxia inducible factor 1 subunit alpha): PMID 22012259
- KIT (KIT proto-oncogene, receptor tyrosine kinase): PMID 19937254
- OCA2 (OCA2 melanosomal transmembrane protein): PMID 22234890
- PPARGC1A (PPARG coactivator 1 alpha): PMID 23416000
- SERPINF1 (serpin family F member 1): PMID 22115973
- TRAP: PMID 11425859
- TRPM1 (transient receptor potential cation channel subfamily M member 1): PMID 14744763, 15577322, 20482673
- TYR (tyrosinase): PMID 10080955, 12034359, 23872139, 10587587, 12136092, 18424413, 21910056, 22259223, 9158138
- TYRP1 (tyrosinase related protein 1): PMID 10080955, 22371403, 8995290, 12136092

Repressed targets (1):
- BCL2A1 (BCL2 related protein A1): PMID 23447565

Targets, direction not stated (10):
- BIRC7 (baculoviral IAP repeat containing 7): PMID 18451137
- CDK2 (cyclin dependent kinase 2): PMID 15607961
- HERC2 (HECT and RLD domain containing E3 ubiquitin protein ligase 2): PMID 22234890
- HOXB4 (homeobox B4): PMID 11085749
- KCNMA1 (potassium calcium-activated channel subfamily M alpha 1): PMID 21072171
- MC1R (melanocortin 1 receptor): PMID 12204775
- MET (MET proto-oncogene, receptor tyrosine kinase): PMID 17371876
- MLANA (melan-A): PMID 12819038, 14744763
- PMEL (premelanosome protein): PMID 12819038
- PRKCB (protein kinase C beta): PMID 16411896
